Ubiquinone biosynthesis in Marinomonas sp. (strain MWYL1)

Class: Cofactor biosynthesis

Member: 3-demethoxyubiquinol 3-hydroxylase, gene coq7 (Mmwyl1_2992), UniProt A6VZM4, EC 1.14.99.60
  a 5-methoxy-2-methyl-3-(all-trans-polyprenyl)benzene-1,4-diol + AH2 + O2 = a 3-demethylubiquinol + A + H2O [RHEA:50908]
  Cofactors: Fe cation
  Location: Cell membrane; Peripheral membrane protein
  Evidence for the pathway: by sequence model
Member: 4-hydroxybenzoate octaprenyltransferase, gene ubiA (Mmwyl1_4399), UniProt A6W3L5, EC 2.5.1.39
  all-trans-octaprenyl diphosphate + 4-hydroxybenzoate = 4-hydroxy-3-(all-trans-octaprenyl)benzoate + diphosphate [RHEA:27782]
  Cofactors: Mg(2+)
  Location: Cell inner membrane; Multi-pass membrane protein
  Function: Catalyzes the prenylation of para-hydroxybenzoate (PHB) with an all-trans polyprenyl group. Mediates the second step in the final reaction sequence of ubiquinone-8 (UQ-8) biosynthesis, which is the condensation of the polyisoprenoid side chain with PHB, generating the first membrane-bound Q intermediate 3-octaprenyl-4-hydroxybenzoate.
  Evidence for the pathway: by sequence model
Member: Ubiquinone/menaquinone biosynthesis C-methyltransferase UbiE, gene ubiE (Mmwyl1_0746), UniProt A6VTA1, EC 2.1.1.163, 2.1.1.201
  a 2-demethylmenaquinol + S-adenosyl-L-methionine = a menaquinol + S-adenosyl-L-homocysteine + H(+) [RHEA:42640]
  a 2-methoxy-6-(all-trans-polyprenyl)benzene-1,4-diol + S-adenosyl-L-methionine = a 5-methoxy-2-methyl-3-(all-trans-polyprenyl)benzene-1,4-diol + S-adenosyl-L-homocysteine + H(+) [RHEA:28286]
  Evidence for the pathway: by sequence model
